Pathway figure: EGCG in modulating intestinal homeostasis: (A) gut barrier protection: EGCG reshapes gut microbiota and activates Nrf2 pathway to strengthen tight junctions and mucus layer
Paper: Tea Polyphenol Epigallocatechin Gallate and the Gut–Health Axis: Unraveling Structural Characteristics, Metabolic Pathways, and Systemic Benefits. Jiaying Yang, et al. Adv Nutr. 2025 Dec;16(12). PMC12651636, F2
Possible Homo sapiens genes, matched automatically to the figure's text: STC1, MYD88, TLR4, MPO, NPR1

Caption: EGCG in modulating intestinal homeostasis: (A) gut barrier protection: EGCG reshapes gut microbiota and activates Nrf2 pathway to strengthen tight junctions and mucus layer. (B) Anti-inflammatory effects: EGCG suppresses TLR4/NF-κB signaling and reduces inflammatory factor via microbiota modulation. (C) SCFA metabolism: EGCG enriches SCFA-producing bacteria, elevating butyrate/acetate to activate AMPK/AhR-IL-22 and reinforce barriers. (D) Microbiota-synergistic interactions: EGCG is metabolized by gut microbes into bioactive compounds that regulate detoxification and hormone signaling via EC-STC-1 feedback loops. 5-HT, 5-hydroxytryptamine; AMPK, AMP-activated protein kinase; EEC, enteroendocrine cell; EGCG, epigallocatechin gallate; Hh, Hedgehog signaling pathway; IEC, intestinal epithelial cell; MPO, myeloperoxidase; MyD88, myeloid differentiation primary response 88; NF-κB, nuclear factor kappa B; NPR1, neuropilin-1; Nrf2, nuclear factor erythroid 2-related factor 2; SCFAs, short-chain fatty acids; STC-1, secretin tumor cell line-1; TLR4, Toll-like receptor 4; TJP, tight junction protein
